# betI regulon

Organism: Escherichia coli K-12 MG1655
Source: CoryneRegNet 7

Repressed targets (4):
Operon starting at b0313
  - betI (b0313), DNA-binding transcriptional repressor BetI: site TATATTGAACGTCCAATCAA, experimental (RegulonDB)
  - betB (b0312), betaine aldehyde dehydrogenase: experimental (RegulonDB)
  - betA (b0311), choline dehydrogenase: experimental (RegulonDB)
- betT (b0314), choline:H(+) symporter: site TTGATTGGACGTTCAATATA, experimental (RegulonDB)

Regulator gene: b0313, DNA-binding transcriptional repressor BetI
